Organism: Escherichia coli
Category: Protein

Summary:
The nucleotide and deoxyribonucleotide operon is a polycistronic operon consisting of the genes DeoC, DeoA, DeoB and DeoD. This operon's transcription is activated by Fis DNA-binding transcriptional dual regulator binding to a -102 bp site off the promoter. This operon can also be activated by having CRP-cAMP DNA-binding transcriptional dual regulator binding either to -93.5 or -40.5. The repression of the operon's transcription can be controlled by multiple sites upsteam the promoter: - DeoR (DeoR DNA-binding transcriptional repressor) -887, -309, -8 for promoter deop2 and -609, -8, and 269 for promoter deop1 - CRP-cAMP DNA-binding transcriptional dual regulator binding at -93.5 for promoter deop2 - CytR (CytR DNA-binding transcriptional repressor) -87.5, -70.5, -61 for promoter deop2 -ModE-MoO42- DNA-binding transcriptional dual regulator -35 for promoter deop2

Steps:
1. CRP-cAMP DNA-binding transcriptional dual regulator (crp) => CRP-cAMP DNA-binding transcriptional dual regulator (crp) (the change is not specified)
2. RNA polymerase sigma 70 (rpoC, rpoB, rpoA, rpoD) => RNA polymerase sigma 70 (rpoC, rpoB, rpoA, rpoD) (the change is not specified)
3. RNA polymerase sigma 70 (rpoC, rpoB, rpoA, rpoD) => Promoter + RNA polymerase sigma 70 (rpoC, rpoB, rpoA, rpoD)

Proteins:
DNA-directed RNA polymerase subunit beta (rpoB, P0A8V2); DNA-directed RNA polymerase subunit beta' (rpoC, P0A8T7); cAMP-activated global transcriptional regulator CRP (crp, P0ACJ8); RNA polymerase, sigma 70 (sigma D) factor (rpoD, P00579); DNA-directed RNA polymerase subunit alpha (rpoA, P0A7Z4)

References:
PMID 6780756, PMID 2667765, PMID 8626289, PMID 12667072, PMID 10347150, PMID 1715855, PMID 8899705, PMID 1327747, PMID 20000490, PMID 14529615, PMID 9466254, PMID 3299264, PMID 845188, PMID 20923783, PMID 10766824, PMID 8394345, PMID 1655726, PMID 9155036, PMID 8969182, PMID 11574471, PMID 1962841, PMID 2170326, PMID 1649947

Pathway: Operon: Nucleotide and Deoxyribonucleotide Catabolism III (SMP0002283, PW002351)